Pathway figure: NADPH Oxidases (NOX): An Overview from Discovery, Molecular Mechanisms to Physiology and Pathology
Paper: NADPH Oxidases (NOX): An Overview from Discovery, Molecular Mechanisms to Physiology and Pathology. Annelise Vermot, et al. Antioxidants (Basel). 2021 Jun;10(6):890. PMC8228183, F16
Candidate Homo sapiens genes, from OCR of the figure and alias matching: SLC25A3, REG1A, PTPRU, BRCA2, FANCD2, PSEN1, MAPK1, MAPK3, MAPK11, MAPK12, MAPK13, MAPK14, MAPK8, MAPK9, MAPK10, DECR1, PDGFB

Caption: Regulation of phosphatase, kinase and calcium channel signaling pathways by NOX. The NOX-mediated production of superoxide and resulting secondary ROS leads to the oxidation of cysteines on PTPs [] and calcium channels, resulting in the formation of disulfide bridges. PTP activity opposes that of kinases, thus regulating a large number of proteins involved in a variety of signaling pathways; PTP activity also regulates Ca2+ ion flux. Secondary ROS can also activate MAP-Ks, possibly via the ERK1/2 signaling pathway through activation of epidermal growth factor (EGF) receptors, and platelet-derived growth factor (PDGF) receptors, which can stimulate Ras and the subsequent activation of the ERK pathway [].
